Olfr885 (MGI:MGI:3030719)
GO-CAM causal activity model. Organism: Mus musculus.

Annotated activities:
- Or8b38 acts causally upstream of or within sensory perception of smell [sequence alignment: PMID 14611657]
- Or8b38 acts causally upstream of or within G protein-coupled receptor signaling pathway [sequence alignment: PMID 14611657]
- Or8b38 has olfactory receptor activity [sequence alignment: PMID 14611657]
Other statements:
- Or8b38 (located in membrane) [sequence alignment: PMID 14611657]